MNXR197214: reaction in the MetaNetX namespace

Reaction: 7,8-dihydromonapterin 3'-triphosphate (MNXM1371934) + 3 H2O (WATER) = 7,8-dihydromonapterin (MNXM1372630) + 2 H(+) (MNXM1) + 3 phosphate (MNXM9)
Mass and charge balanced.
Compounds:
- 7,8-dihydromonapterin 3'-triphosphate (MNXM1371934; chebi:61186), C9H12N5O13P3, charge -4, SMILES NC1=NC2=C(N=C([C@H](O)[C@@H](O)COP(=O)([O-])OP(=O)([O-])OP(=O)([O-])[O-])CN2)C(=O)N1
- H2O (WATER; mnx:WATER), H2O, charge 0, SMILES [H]O[H]
- 7,8-dihydromonapterin (MNXM1372630; chebi:71175), C9H13N5O4, charge 0, SMILES NC1=NC2=C(N=C([C@H](O)[C@@H](O)CO)CN2)C(=O)N1
- H(+) (MNXM1; mnx:PROTON), H, charge 1, SMILES [H+]
- phosphate (MNXM9; chebi:43474), HO4P, charge -2, SMILES [H]OP(=O)([O-])[O-]

The same reaction in each source database:
- MetaCyc RXN0-6368: 7,8-dihydromonapterin triphosphate + 3 H2O => 2 H+ + 7,8-dihydromonapterin + 3 phosphate
- Rhea 34843: 7,8-dihydromonapterin 3'-triphosphate + 3 H2O = 7,8-dihydromonapterin + 3 phosphate + 2 H(+)
